Target: OPRK1
Organism: Homo sapiens
Identifier: P41145
Protein name: Kappa-type opioid receptor

Regulation collected from pathway and interaction resources:
PDYN (Proenkephalin-B) activates OPRK1 [CellChatDB, CellPhoneDB, CellTalkDB, Fantom5, Guide2Pharma, HINT, HPMR, Ramilowski2015, SIGNOR, STRING, Wang, connectomeDB2020, iTALK, scConnect; PMID 7869844, 17503481, 1967312, 7624359, 8170987, 9262330, 9686407, 36638794, 37285260]
POMC (Pro-opiomelanocortin) activates OPRK1 [CellChatDB, CellTalkDB, EMBRACE, Fantom5, Guide2Pharma, HPMR, Ramilowski2015, SIGNOR, STRING, Wang, connectomeDB2020, iTALK, scConnect; PMID 7624359, 8624732, 9686407]
GABARAPL1 (Gamma-aminobutyric acid receptor-associated protein-like 1) activates OPRK1 [HINT, HPRD, InnateDB, IntAct, Lit-BM-17, SPIKE, Wang; PMID 16431922, 19001416]
GRK1 (Rhodopsin kinase GRK1) acts on OPRK1 [PhosphoSite, iPTMnet; PMID 18212250, 23086943]
GRK3 (G protein-coupled receptor kinase 3) acts on OPRK1 [phosphoELM; PMID 14597630, 15140929]
NHERF1 (Na(+)/H(+) exchange regulatory cofactor NHE-RF1) acts on OPRK1 [BioGRID, DOMINO, HINT, HPRD, PDZBase, SPIKE; PMID 12004055, 15070904]
PENK (Proenkephalin-A) activates OPRK1 [CA1, CellChatDB, CellPhoneDB, CellTalkDB, Cui2007, EMBRACE, Fantom5, STRING, Wang, iTALK; PMID 15082510, 32196115]
POMC complex acts on OPRK1 [CellChatDB, CellPhoneDB; PMID 29934561, 34724150]
MECP2 (Methyl-CpG-binding protein 2) activates OPRK1 [SIGNOR; PMID 18511691]
hsa-miR-144-3p targets the mRNA of OPRK1 [miRTarBase; PMID 37455648]
115077 inhibits OPRK1 [SIGNOR; PMID 9686407]
5486827 inhibits OPRK1 [SIGNOR; PMID 9686407]
9601084 activates OPRK1 [SIGNOR; PMID 9686407]
Small molecules without a cited paper, each acts on OPRK1: 5284616 [CancerDrugsDB]
Phosphorylation at Ser358 by GRK1 [PhosphoSite]
Binding partners, no direction known: APLNR [HINT, IntAct; PMID 22200678, 31668922]; GABARAP [InnateDB, SPIKE; PMID 16431922]

Intercellular roles and location: cell surface, extracellular, intracellular, plasma membrane, plasma membrane transmembrane, receptor, transmembrane